Organism: Burkholderia lata (strain ATCC 17760 / DSM 23089 / LMG 22485 / NCIMB 9086 / R18194 / 383)

Sub-pathway: acetoacetate and fumarate from L-phenylalanine
Step 4 of 6: Homogentisate 1,2-dioxygenase, gene hmgA (Bcep18194_A3913), UniProt Q39J54, EC 1.13.11.5
  homogentisate + O2 = 4-maleylacetoacetate + H(+) [RHEA:15449]
  Cofactors: Fe cation
  Function: Involved in the catabolism of homogentisate (2,5-dihydroxyphenylacetate or 2,5-OH-PhAc), a central intermediate in the degradation of phenylalanine and tyrosine. Catalyzes the oxidative ring cleavage of the aromatic ring of homogentisate to yield maleylacetoacetate.
  Evidence for the pathway: by sequence model

Pathway: L-phenylalanine degradation (amino-acid degradation) in Burkholderia lata (strain ATCC 17760 / DSM 23089 / LMG 22485 / NCIMB 9086 / R18194 / 383).
